Pathway figure: Sex hormone regulation of innate lymphoid cells
Paper: Sex hormone regulation of innate lymphoid cells. Eve Blanquart, et al. Biomed J. 2021 Apr;44(2):144-156. PMC8178548, F2

Caption: Sex steroid hormone receptor signaling pathway. (A) Schematic molecular structure of ERα and AR. Their functional domains are represented: the DNA Binding Domain (DBD), the Ligand Binding Domain (LBD) and the two transcriptional activation functions 1 and 2 (AF-1 and AF-2). (B, C) ERα and AR mode of action. (B) Hormone receptors can be activated in a ligand dependent manner either through direct binding of the receptor to hormone responsive element (HRE) on DNA or indirectly through association with transcription factors. Hormone can also trigger rapid non genomic activation of membrane-bound receptor generating second messengers. (C) Receptors can be also activated in a ligand-independent manner through kinase-dependent activation downstream of cytokine or growth factors receptors.
